MNXR112145: 3-(3'-methylthio)propylmalate:NAD+ oxidoreductase (decarboxylating)

Reaction: NADH + CO2 + 2-Oxo-6-methylthiohexanoic acid = H(+) + 3-(3-methylsulfanyl)propylmalate + NAD(+)
Mass and charge balanced.
Compounds:
- NADH (MNXM10; chebi:57945), C21H27N7O14P2, charge -2, SMILES NC(=O)C1=CN([C@@H]2O[C@H](COP(=O)([O-])OP(=O)([O-])OC[C@H]3O[C@@H](N4C=NC5=C4N=CN=C5N)[C@H](O)[C@@H]3O)[C@@H](O)[C@H]2O)C=CC1
- CO2 (MNXM13; chebi:16526), CO2, charge 0, SMILES O=C=O
- 2-Oxo-6-methylthiohexanoic acid (MNXM3819; chebi:80965), C7H12O3S, charge 0, SMILES CSCCCCC(=O)C(=O)O
- H(+) (MNXM1; mnx:PROTON), H, charge 1, SMILES [H+]
- 3-(3-methylsulfanyl)propylmalate (MNXM5503; chebi:133501), C8H12O5S, charge -2, SMILES CSCCCC(C(=O)[O-])C(O)C(=O)[O-]
- NAD(+) (MNXM8; chebi:57540), C21H26N7O14P2, charge -1, SMILES NC(=O)C1=CC=C[N+]([C@@H]2O[C@H](COP(=O)([O-])OP(=O)([O-])OC[C@H]3O[C@@H](N4C=NC5=C4N=CN=C5N)[C@H](O)[C@@H]3O)[C@@H](O)[C@H]2O)=C1
EC numbers: 1.1.1.-; 1.1.1.85 (3-isopropylmalate dehydrogenase)

The same reaction in each source database:
- KEGG R08625 (3-(3'-methylthio)propylmalate:NAD+ oxidoreductase (decarboxylating)): 3-(3'-Methylthio)propylmalic acid + NAD+ <=> 2-Oxo-6-methylthiohexanoic acid + CO2 + NADH + H+
- MetaCyc RXNQT-4165: 3-[(3'-methylsulfanyl)propyl]malate + NAD+ => 6-(methylsulfanyl)-2-oxohexanoate + CO2 + NADH
- ModelSEED rxn45484: NAD + 3-(3'-Methylthio)propylmalate = NADH + CO2 + 2-Oxo-6-methylthiohexanoic acid
